# non-classical export protein 2
KEGG ortholog K27384
Symbol: NCE102, NCE2

[Functional classification]
- KEGG Orthology (KO) > Brite Hierarchies > Protein families: signaling and cellular processes > Transporters
- Transporters > Other transporters > Others

[Genes in model organisms]
- Saccharomyces cerevisiae (budding yeast): FHN1, NCE102
- Schizosaccharomyces pombe (fission yeast): fhn1

[Cross-references]
- TC: 9.A.27.1 8.A.148.1

[References]
- Grossmann G et al. Plasma membrane microdomains regulate turnover of transport proteins in yeast. J Cell Biol 183:1075-88 (2008) PMID:19064668
- Loibl M et al. C terminus of Nce102 determines the structure and function of microdomains in the Saccharomyces cerevisiae plasma membrane. Eukaryot Cell 9:1184-92 (2010) PMID:20581291
